# phosphoglycerol geranylgeranyltransferase
KEGG ortholog K17104
EC: 2.5.1.41

[Reactions catalysed]
- Geranylgeranyl diphosphate + sn-Glycerol 1-phosphate <=> Diphosphate + 3-(O-Geranylgeranyl)-sn-glycerol 1-phosphate (R04158)

[Pathways]
- Glycerophospholipid metabolism (map00564)
- Biosynthesis of secondary metabolites (map01110)

[Functional classification]
- Enzymes > 2. Transferases > 2.5  Transferring alkyl or aryl groups, other than methyl groups > 2.5.1  Transferring alkyl or aryl groups, other than methyl groups (only sub-subclass identified to date) > 2.5.1.41  phosphoglycerol geranylgeranyltransferase

[Cross-references]
- COG: COG1646
- GO: 0047294

[References]
- Soderberg T et al. Geranylgeranylglyceryl phosphate synthase. Characterization of the recombinant enzyme from Methanobacterium thermoautotrophicum. Biochemistry 40:14847-54 (2001) doi:10.1021/bi0111799
